Data on one enzyme class from the literature (BRENDA)
Natural substrates and products in Escherichia coli: the DD-carboxypeptidase activity encoded by pbp4B is not essential for the cell growth of Escherichia coli [Vega 2006]
Substrates and products in Escherichia coli: PBP4B shows penicillin-binding capacity and a low DD-carboxypeptidase activity [Vega 2006]; Nalpha,Nepsilon-diacetyl-Lys-D-Ala-D-Ala + H2O -> Nalpha,Nepsilon-diacetyl-Lys-D-Ala + D-Ala [Vega 2006]
Localisation in Escherichia coli: membrane [Vega 2006]
Variants in Escherichia coli: construction of gene pbp4B deletion mutants, the enzyme is not not essential for cell division, the strain lacking all known D-alanine carboxypeptidases is viable, overview [Vega 2006]
Subunits in Escherichia coli: x * 50978, sequence calculation [Vega 2006]
Molecular weight in Escherichia coli: 50978 Da (x * 50978, sequence calculation) [Vega 2006]
pH optimum in Escherichia coli: 7.5 (assay at) [Vega 2006]
Temperature optimum in Escherichia coli: 37 °C (assay at) [Vega 2006]
pI in Escherichia coli: 8.03 (sequence calculation) [Vega 2006]
Cloning in Escherichia coli: gene pbp4B, DNA and amino acid sequence determination and analysis, the pbp4B gene is located at the zipA-dapA region, subcloning in strain DH5alpha, expression of N-terminally His-tagged enzyme in strain BL21(DE3) membranes [Vega 2006]
Purification in Escherichia coli: recombinant His-tagged enzyme from strain BL21(DE3) membranes by solubilization with 1% Triton X-100 and nickel affinity chromatography [Vega 2006]
Natural substrates and products in Streptomyces albus: involved in bacterial cell wall metabolism [Dideberg 1982]
Substrates and products in Streptomyces albus: Acetyl2-L-Lys-D-Ala-D-Ala + H2O -> Acetyl2-L-Lys-D-Ala + D-Ala [Joris 1983]; weak beta-lactamase activity hydrolyzing penicillin into penicilloate [Joris 1983]; mechanism [Dideberg 1982]
Metals and ions in Streptomyces albus: Zinc (a zinc enzyme) [Joris 1983, Dideberg 1982, Dideberg 1980]; Zinc (the Zn2+ ion is ligated by three histidine residues and located in a cleft in the C-terminal domain) [Dideberg 1982]; Mg2+ (2-5 mM, optimal activity) [Dideberg 1980]; Zinc (1 Zn2+ bound per enzyme molecule) [Dideberg 1980]; Zinc (Zn2+ cofactor is required for both DD-carboxypeptidase activity and binding of benzyl-penicillin) [Dideberg 1980]
Inhibitors (-) in Streptomyces albus: beta-lactams (weak) [Joris 1983, Dideberg 1982]
Localisation in Streptomyces albus: extracellular [Dideberg 1980]
Subunits in Streptomyces albus: monomer (Streptomyces albus) [Joris 1983]; the enzyme consists of two globular domains, connected by a single link, the N-terminal domain has three alpha-helices, and the C-terminal domain has three alpha-helices and five beta-strands [Dideberg 1982]
Molecular weight in Streptomyces albus: 22080 Da (Streptomyces albus, calculation from amino acid sequence) [Joris 1983]
Substrates and products in Streptomyces albus G: peptidoglycan + H2O -> ? (hydrolyzes peptidoglycan interpeptide bonds between a D-alanine and another D-amino acid residue in alpha-position to a free carboxylate) [Ghuysen 2004]
Metals and ions in Streptomyces albus G: Zn2+ (required) [Ghuysen 2004]
Inhibitors (-) in Streptomyces albus G: 3-Mercaptopropionate [Ghuysen 2004]; 6-beta-iodopenicillinate (causes permanent inactivation) [Ghuysen 2004]; L-3-mercaptoisobutyrate [Ghuysen 2004]
Ki in Streptomyces albus G: 0.000001 mM for 3-Mercaptopropionate [Ghuysen 2004]; 0.000001 mM for L-3-mercaptoisobutyrate [Ghuysen 2004]
Source tissue in Streptomyces albus G: cell culture [Ghuysen 2004]
Substrates and products in Streptomyces sp.: Acetyl2-L-Lys-D-Ala-D-Ala + H2O -> Acetyl2-L-Lys-D-Ala + D-Ala [Frere 1974]; Nalpha-Acetyl-L-Lys-D-Ala-D-Ala + H2O -> Nalpha-Acetyl-L-Lys-D-Ala + D-Ala [Frere 1974]
Localisation in Streptomyces sp.: extracellular [Frere 1974]
Molecular weight in Streptomyces sp.: 38000 Da (Streptomyces sp. R61, gel filtration) [Frere 1974]; 53300 Da (Streptomyces sp. R39, gel filtration) [Frere 1974]
Purification in Streptomyces sp.: R39 [Frere 1974]
Natural substrates and products in Brucella abortus: DAP contributes to resistance against NO required for the intracellular growth of the bacterium [Kikuchi 2006]
Source tissue in Brucella abortus: intracellular replication of Brucella abortus within murine macrophages and HeLa cells [Kikuchi 2006]
Variants in Brucella abortus: the enzyme mutant K23 of Brucella abortus fails to replicate in mouse macrophages and HeLa cells, and shows less virulence than the wild type in mice, Under nitric oxide (NO) stress, the growth of the DAP mutant in vitro decreases, and it also has less capability to reduce NO than the wild type, intracellular replication of the DAP mutant is partially restored by pretreatment of macrophages with the NO synthase inhibitor 1-phenyl-imidazole and the level of expression of the NO reductase gene norB in the DAP mutant is lower than that in the wild type [Kikuchi 2006]

Substrates and products in Streptomyces sp. R39: Acetyl2-L-Lys-D-Ala-D-Ala + H2O -> Acetyl2-L-Lys-D-Ala + D-Ala [Frere 1974]; Nalpha-Acetyl-L-Lys-D-Ala-D-Ala + H2O -> Nalpha-Acetyl-L-Lys-D-Ala + D-Ala [Frere 1974]

Enzyme: EC 3.4.17.14: Zinc D-Ala-D-Ala carboxypeptidase.
MetaCyc pathways: peptidoglycan biosynthesis V (beta-lactam resistance)
Protein in Escherichia coli: gene pbp4B [Vega 2006]
Names used in Escherichia coli: DD-Carboxypeptidase [Vega 2006]; the enzyme belongs to the serine protease family [Vega 2006]; PBP4B [Vega 2006]
Protein in Streptomyces albus: G [Joris 1983, Dideberg 1982, Dideberg 1980]
Protein in Streptomyces albus G: studied in [Ghuysen 2004]
Names used in Streptomyces albus G: KM endopeptidase [Ghuysen 2004]; zinc D-Ala-D-Ala carboxypeptidase [Ghuysen 2004]
Protein in Streptomyces sp.: R39 and R61 [Frere 1974]
Protein in Brucella abortus: strain 544, ATCC 23448, a smooth virulent biovar 1 strain, gene dacF [Kikuchi 2006]
Names used in Brucella abortus: D-alanyl-D-alanine carboxypeptidase [Kikuchi 2006]; DAP [Kikuchi 2006]

References:
[Joris 1983] Joris, B.; van Beeumen, J.; Casagrande, F.; Gerday, C.; Frere, J.M.; Ghuysen, J.M. The complete amino acid sequence of the Zn2+-containing D-alanyl-D-alanine-cleaving carboxypeptidase of streptomyces albus G (1983), Eur. J. Biochem., 130, 53-69.
[Dideberg 1982] Dideberg, O.; Charlier, P.; Dive, G.; Joris, B.; Frere, J.M.; Ghuysen, J.M. Structure of a Zn2+-containing D-alanyl-D-alanine-cleaving carboxypeptidase at 2.5 A resolution (1982), Nature, 299, 469-470.
[Dideberg 1980] Dideberg, O.; Joris, B.; Frere, J.M.; Ghuysen, J.M.; Weber, G.; Robaye, R.; Delbrouck, J.M.; Roelandts, I. The exocellular DD-carboxypeptidase of Streptomyces albus G: a metallo (Zn2+) enzyme (1980), FEBS Lett., 117, 215-218.
[Frere 1974] Frere, J.M.; Moreno, R.; Ghuysen, J.M.; Perkins, H.R.; Dierickx, L.; Delcambe, L. Molecular weight, amino acid composition and physicochemical properties of the exocellular DD-carboxypeptidase-transpeptidase of Streptomyces R39 (1974), Biochem. J., 143, 233-240.
[Kikuchi 2006] Kikuchi, H.; Kim, S.; Watanabe, K.; Watarai, M. Brucella abortus d-alanyl-d-alanine carboxypeptidase contributes to its intracellular replication and resistance against nitric oxide (2006), FEMS Microbiol. Lett., 259, 120-125.
[Ghuysen 2004] Ghuysen, J. Zinc D-Ala-D-Ala carboxypeptidase (Streptomyces) (2004), Handbook of Proteolytic Enzymes (Barrett,A. J. ;Rawlings,N. D. ,Woessner), 1, 857-858.
[Vega 2006] Vega, D.; Ayala, J.A. The DD-carboxypeptidase activity encoded by pbp4B is not essential for the cell growth of Escherichia coli (2006), Arch. Microbiol., 185, 23-27.